Complex: Laminin-421 complex
Organism: Homo sapiens
Complex Portal accession: CPX-1778
Also called: LM-421; Laminin-9 complex; Laminin-9a complex
Assembly: Heterotrimer

Major component of basement membranes which binds to cells via a high affinity, cell-surface receptor. Role in the attachment, migration and organization of cells into tissues during embryonic development by interacting with other extracellular matrix components. Appears to mediate IGFBP-5-induced migration.

Properties: Complex glycoprotein, consisting of three different polypeptide chains (alpha, beta, gamma), which are bound to each other by disulfide bonds into a cross-shaped molecule comprising one long and three short arms with globules at each end.

Gene Ontology: laminin-9 complex (GO:0043258); extracellular matrix structural constituent (GO:0005201); regulation of cell migration (GO:0030334); regulation of embryonic development (GO:0045995); regulation of cell adhesion (GO:0030155)

Components:
LAMC1 (Laminin subunit gamma-1, UniProt P11047), 1 copy
LAMB2 (Laminin subunit beta-2, UniProt P55268), 1 copy
LAMA4 (Laminin subunit alpha-4, UniProt Q16363), 1 copy

Reactome: R-HSA-2328112
Evidence: biological system reconstruction evidence based on inference from background scientific knowledge used in manual assertion (ECO:0005547)
References: PMID 17453709